The Avian Leukosis Virus gp95 Fusion Protein (ALV-gp95) Family (TC 1.G.12)

Transporter Classification Database family. Class 1: Channels/Pores; subclass 1.G: Viral Fusion Pores. Superfamily: Viral Envelope Fusion Protein (Env-FP) Superfamily.

Retroviruses rely on low pH to activate their fusion proteins that merge the viral envelope with an endosomal membrane, releasing the viral nucleocapsid into the cytosol (Jha et al., 2011). The fusion process involves a relatively stable hemifusion-like intermediate that precedes fusion pore opening. EnvA (gp95) mediates entry through alternative receptor isoforms and intermediates of virus-endosome fusion (Jha et al., 2011). The long-hydrophobic viral fusion peptide (VFP) sequences are structurally constrained to access three successive states after biogenesis (Apellániz et al. 2014). Firstly, the VFP sequence must achieve a set of native interactions required for (meta) stable folding within the globular ectodomains of the glycoprotein complexes. Secondly, at the onset of the fusion process, these complexes get transferred into the target cell membrane and adopt specific conformations therein. According to commonly accepted mechanistic models, membrane-bound states of the VFP might promote the lipid bilayer remodeling required for virus-cell membrane merger. Finally, at least in some instances, several VFPs co-assemble with transmembrane anchors into membrane integral helical bundles, following a locking movement hypothetically coupled to fusion-pore expansion. Apellániz et al. 2014 reviewed different aspects of the three major states of the VFPs, including the functional assistance by other membrane-transferring glycoprotein regions.